Olfr398 (MGI:MGI:3030232)
Organism: Mus musculus
Type: Gene Ontology causal activity model

Annotated activities:
- Or1r1 acts causally upstream of or within sensory perception of smell [PMID 14611657]
- Or1r1 acts causally upstream of or within G protein-coupled receptor signaling pathway [PMID 14611657]
- Or1r1 has olfactory receptor activity [PMID 14611657]
Other statements:
- Or1r1 (located in membrane) [PMID 14611657]